Organism: Mus musculus
Source: CORUM
Purification: coimmunoprecipitation
Reference: PMID 7609638

Subunits (1):
- Prnp (prion protein): Major prion protein

Complex: Prnp homodimer complex
Functions: neuron differentiation
